# (11Z,14Z,17Z)-Icosatrienoyl-CoA + H2O <=> CoA + Icosatrienoic acid
KEGG reaction R08192

Equation:
(11Z,14Z,17Z)-Icosatrienoyl-CoA + H2O <=> CoA + Icosatrienoic acid

Compounds:
  H2O (C00001, H2O)
  CoA (C00010, C21H36N7O16P3S)
  (11Z,14Z,17Z)-Icosatrienoyl-CoA (C16179, C41H68N7O17P3S)
  Icosatrienoic acid (C16522, C20H34O2)

Substrate-product pairs:
  CoA / (11Z,14Z,17Z)-Icosatrienoyl-CoA (RC00004)
  (11Z,14Z,17Z)-Icosatrienoyl-CoA / Icosatrienoic acid (RC00014)

Pathways:
  Biosynthesis of unsaturated fatty acids (map01040)

Enzymes:
  (EC 3.1.2.-)
